Pathway figure: Distribution of dopamine (Dopaminergic system) - Left, opioid receptors, GABA, and mechanism of OUD in the Human Brain – Right
Paper: Genetic and Epigenetic Approaches to Opioid Use Disorder. Nadeeka Dimuthu Ranadeva, et al. Expert Rev Mol Med. 2025;27(NA). PMC12571026, F1

Caption: Distribution of dopamine (Dopaminergic system) - Left, opioid receptors, GABA, and mechanism of OUD in the Human Brain – Right.The diagram represents the key pathways of the brain involved in development of Euphoria induced by opioids and the development of OUD. Left: Dopaminergic neurons are represented in blue in the ventral tegmental area (VTA) and projects to the nucleus accumbens (NAc) in the mesolimbic reward pathway. Right: Opioids (e.g., heroin, morphine) bind to the mu-opioid receptors (MOR, depicted in red) on GABAergic interneurons in the VTA. This binding inhibits the release of GABA because the activaton of MOR causes the hyperpolarization of GABA neurons. GABA (depicted in green) is an inhibitory neurotransmitter that normally suppresses the firing of VTA dopamine neurons. By inhibiting GABAergic neurons, opioids disinhibit the dopaminergic cells The outcome is an enhanced release of dopamine in the nucleus accumbens (NAc) and the prefrontal cortex. The rise in dopamine levels (represented in blue) within these areas leads to the strong sensations of pleasure or euphoria linked to opioid consumption, reinforcing the behavior of taking drugs.To sum up, the illustration indicates that opioids promote increased dopamine release by inhibiting GABA’s inhibitory action – an essential process in the reward pathway. Important brain regions (VTA, NAc, prefrontal cortex) and neurotransmitters are identified in the diagram. (Note: To enhance clarity, the anatomical labels in the original figure have been magnified.)
